IMP biosynthesis via de novo pathway in Rickettsia felis (strain ATCC VR-1525 / URRWXCal2) (Rickettsia azadi)

Class: Purine metabolism

Sub-pathway: 5-amino-1-(5-phospho-D-ribosyl)imidazole-4-carboxamide from 5-amino-1-(5-phospho-D-ribosyl)imidazole-4-carboxylate
Step 1 of 2: Phosphoribosylaminoimidazole-succinocarboxamide synthase, gene purC (RF_0339), UniProt Q4UML8, EC 6.3.2.6
  5-amino-1-(5-phospho-D-ribosyl)imidazole-4-carboxylate + L-aspartate + ATP = (2S)-2-[5-amino-1-(5-phospho-beta-D-ribosyl)imidazole-4-carboxamido]succinate + ADP + phosphate + 2 H(+) [RHEA:22628]
  Evidence for the pathway: by sequence model
